Curated chemical-gene interactions, Comparative Toxicogenomics Database
Organism: organism not stated

Interactions in context:
- the compound binds to and results in decreased activity of OPRM1 protein (PMID 11413242)

Compound: beta-naltrexamine (MeSH C035438)
